Overview of thyroid hormone (TH) production, transport, activity and regulation
Contaminant and Environmental Influences on Thyroid Hormone Action in Amphibian Metamorphosis. Anita A. Thambirajah, et al. Front Endocrinol (Lausanne). 2019;10:276. PMC6530347, F2

Overview of thyroid hormone (TH) production, transport, activity and regulation. The thyroid hormone signaling pathway involves a complex interplay between TH synthesis, transport, signal transduction, and catabolism. TH is synthesized within the hypothalamus-pituitary-thyroid (HPT) axis where the pituitary is stimulated to release thyroid stimulating hormone (TSH) by corticotropin releasing factor (CRF) from the hypothalamus. TSH induces the production of thyroxine (T4) and, in lesser amounts, triiodothyronine (T3) from the thyroid gland. The production of TH self-regulates through a negative feedback loop that inhibits further CRF and TSH production. TH travels through the blood via transporter proteins to peripheral tissues where it is imported into target cells. Here, T4 is converted to T3 through deiodinases (DIO), although T4 can bind to receptors as well. Binding of THs to TH nuclear receptors (TR) leads to the activation of TH response genes. This change in transcript abundance results in downstream proteomic and metabolomic responses that produce the phenotypic changes resulting from the TH signal. The TH signal is also regulated within the cell by catabolism that includes processes such as sulfation, glucuronidation and deiodination.

Possible Homo sapiens genes, matched automatically to the figure's text: HPT, THRA, THRB, DIO1, DIO2, DIO3
